Elaidinsaure (cpd01179) in ModelSEED biochemistry

formula C18H33O2, charge -1, mass 281.0; SMILES CCCCCCCC/C=C/CCCCCCCC(=O)[O-]; InChIKey ZQPPMHVWECSIRJ-MDZDMXLPSA-M

Synonyms: (9E)-Octadecenoic acid; (9E)-octadec-9-enoate; (9E)-octadecenoate; (E)-Oleic acid; 9-Octadecenoic acid, (E)-; 9-trans-Octadecenoic acid; 9-trans-octadecenoate; Acide elaidique

KEGG C01712; MetaCyc CPD-14260; ChEBI 30825; BiGG elaid

Formed in:
- H2O + NADP + 9-octadecenal => NADPH + 2 H+ + Elaidinsaure (rxn36452, EC 1.2.1.5)
- H2O + NAD + 9-octadecenal => NADH + 2 H+ + Elaidinsaure (rxn36453, EC 1.2.1.5)
- H2O + (9E)-octadec-9-enoyl-CoA => CoA + H+ + Elaidinsaure (rxn51236)